Dinoprost
Mus musculus, Comparative Toxicogenomics Database, MeSH D015237

Dinoprost results in increased phosphorylation of protein:
- Map2k1, Map2k2, Mapk1, Mapk3, Mapk8, Mapk9 (PMID 24333336)

Dinoprost results in increased expression of mRNA:
- Col10a1, Col2a1, Runx2, Sox9 (PMID 27050768)
- Tnfrsf11b (PMID 24333336)

Dinoprost results in increased expression of protein:
- Col10a1, Col2a1, Runx2, Sox9 (PMID 27050768)

Dinoprost results in decreased expression of mRNA:
- Cyp19a1 (PMID 15271885)
- Thrsp (PMID 10357836)

Dinoprost results in increased expression of:
- Ereg (PMID 22583689)

Dinoprost results in increased expression of protein modified form:
- Raf1 (PMID 24333336)

Dinoprost binds to protein:
- Slc22a22 (PMID 20448048)

Interactions in context:
- [AL 8810 results in decreased activity of PTGFR protein] inhibits the reaction [[trans-10,cis-12-conjugated linoleic acid results in increased abundance of Dinoprost] which results in increased expression of EREG] (PMID 22583689)
- [trans-10,cis-12-conjugated linoleic acid promotes the reaction [PTGS2 protein results in increased chemical synthesis of Dinoprost]] which results in increased expression of EREG (PMID 22583689)
- [trans-10,cis-12-conjugated linoleic acid results in increased abundance of Dinoprost] which results in increased expression of EREG (PMID 22583689)
- [Niacin results in decreased abundance of Dinoprost] which results in increased expression of FABP4 mRNA (PMID 21236357)
- [Niacin results in decreased abundance of Dinoprost] which results in increased expression of FABP4 protein (PMID 21236357)
- GPX1 gene mutant form results in increased susceptibility to Dinoprost (PMID 24296279)
- Resveratrol inhibits the reaction [Dinoprost results in increased phosphorylation of MAP2K1 protein] (PMID 24333336)
- SRT1720 inhibits the reaction [Dinoprost results in increased phosphorylation of MAP2K1 protein] (PMID 24333336)
- Resveratrol inhibits the reaction [Dinoprost results in increased phosphorylation of MAP2K2 protein] (PMID 24333336)
- SRT1720 inhibits the reaction [Dinoprost results in increased phosphorylation of MAP2K2 protein] (PMID 24333336)
- Resveratrol inhibits the reaction [Dinoprost results in increased phosphorylation of MAPK1 protein] (PMID 24333336)
- SRT1720 inhibits the reaction [Dinoprost results in increased phosphorylation of MAPK1 protein] (PMID 24333336)
- Resveratrol inhibits the reaction [Dinoprost results in increased phosphorylation of MAPK3 protein] (PMID 24333336)
- SRT1720 inhibits the reaction [Dinoprost results in increased phosphorylation of MAPK3 protein] (PMID 24333336)
- Resveratrol inhibits the reaction [Dinoprost results in increased phosphorylation of MAPK8 protein] (PMID 24333336)
- SRT1720 inhibits the reaction [Dinoprost results in increased phosphorylation of MAPK8 protein] (PMID 24333336)
- Resveratrol inhibits the reaction [Dinoprost results in increased phosphorylation of MAPK9 protein] (PMID 24333336)
- SRT1720 inhibits the reaction [Dinoprost results in increased phosphorylation of MAPK9 protein] (PMID 24333336)
- [Niacin results in decreased abundance of Dinoprost] which results in increased expression of PPARG mRNA (PMID 21236357)
- [Niacin results in decreased abundance of Dinoprost] which results in increased expression of PPARG protein (PMID 21236357)
- [Celecoxib results in decreased activity of PTGS2 protein] which results in decreased abundance of Dinoprost (PMID 27050768)
- [Meloxicam results in decreased activity of PTGS2 protein] inhibits the reaction [trans-10,cis-12-conjugated linoleic acid results in increased chemical synthesis of Dinoprost] (PMID 22583689)
- [N-(2-cyclohexyloxy-4-nitrophenyl)methanesulfonamide results in decreased activity of PTGS2 protein] inhibits the reaction [trans-10,cis-12-conjugated linoleic acid results in increased chemical synthesis of Dinoprost] (PMID 22583689)
- [N-(2-cyclohexyloxy-4-nitrophenyl)methanesulfonamide results in decreased activity of PTGS2 protein] which results in decreased abundance of Dinoprost (PMID 27050768)
- [Niacin results in decreased expression of PTGS2 mRNA] which results in decreased abundance of Dinoprost (PMID 21236357)
- [PTGS2 gene mutant form results in increased susceptibility to Kainic Acid] which results in increased abundance of Dinoprost (PMID 18834901)
- Resveratrol inhibits the reaction [Dinoprost results in increased expression of RAF1 protein modified form] (PMID 24333336)
- SRT1720 inhibits the reaction [Dinoprost results in increased expression of RAF1 protein modified form] (PMID 24333336)
- SLC22A8 protein results in increased transport of Dinoprost (PMID 15100168)
- 2-(2-amino-3-methoxyphenyl)-4H-1-benzopyran-4-one inhibits the reaction [Dinoprost results in increased expression of and results in increased secretion of TNFRSF11B protein] (PMID 24333336)
- Dinoprost results in increased expression of and results in increased secretion of TNFRSF11B protein (PMID 24333336)
- pyrazolanthrone inhibits the reaction [Dinoprost results in increased expression of and results in increased secretion of TNFRSF11B protein] (PMID 24333336)
- Resveratrol inhibits the reaction [Dinoprost results in increased expression of and results in increased secretion of TNFRSF11B protein] (PMID 24333336)
- Resveratrol inhibits the reaction [Dinoprost results in increased expression of TNFRSF11B mRNA] (PMID 24333336)
- SB 203580 inhibits the reaction [Dinoprost results in increased expression of and results in increased secretion of TNFRSF11B protein] (PMID 24333336)
- SRT1720 inhibits the reaction [Dinoprost results in increased expression of and results in increased secretion of TNFRSF11B protein] (PMID 24333336)

Effects on cell and tissue processes:
- [Dietary Fats results in increased fatty acid derivative biosynthetic process] which results in increased abundance of Dinoprost, in Mammary Glands, Animal (PMID 29197120)
- Resveratrol inhibits the reaction [[Dietary Fats results in increased fatty acid derivative biosynthetic process] which results in increased abundance of Dinoprost], in Mammary Glands, Animal (PMID 29197120)
- CNR2 protein affects the reaction [[lipopolysaccharide, E. coli O26-B6 affects lipid metabolic process] which results in increased abundance of Dinoprost], in Eye (PMID 30232034)
- [Dronabinol affects lipid metabolic process] which affects the abundance of Dinoprost, in Hippocampus (PMID 29408467)
- [Dronabinol affects lipid metabolic process] which results in increased abundance of Dinoprost, in Corpus Striatum (PMID 29408467)
- [Dronabinol affects lipid metabolic process] which results in increased abundance of Dinoprost, in Hypothalamus (PMID 29408467)
- [Dronabinol affects lipid metabolic process] which results in increased abundance of Dinoprost, in Brain Stem (PMID 29408467)
- HU 308 inhibits the reaction [[lipopolysaccharide, E. coli O26-B6 affects lipid metabolic process] which results in increased abundance of Dinoprost], in Eye (PMID 30232034)
- [lipopolysaccharide, E. coli O26-B6 affects lipid metabolic process] which results in increased abundance of Dinoprost, in Eye (PMID 30232034)
- Dinoprost results in increased positive regulation of p38MAPK cascade, in Osteoblasts, Cell Line (PMID 24333336)
- Resveratrol inhibits the reaction [Dinoprost results in increased positive regulation of p38MAPK cascade], in Osteoblasts, Cell Line (PMID 24333336)
- SRT1720 inhibits the reaction [Dinoprost results in increased positive regulation of p38MAPK cascade], in Osteoblasts, Cell Line (PMID 24333336)
- [diethyl phthalate co-treated with Diethylhexyl Phthalate co-treated with Dibutyl Phthalate co-treated with diisononyl phthalate co-treated with diisobutyl phthalate co-treated with butylbenzyl phthalate] inhibits the reaction [[CGA protein results in increased positive regulation of prostaglandin secretion] which results in increased secretion of Dinoprost], in Ovarian Follicle (PMID 33316053)
- Dinoprost results in increased positive regulation of vasoconstriction, in Aorta (PMID 25425331)
- [GPX1 gene mutant form results in increased susceptibility to Dinoprost] which results in increased positive regulation of vasoconstriction, in Aorta, Cells, Cultured (PMID 24296279)
- [3-(2-hydroxy-4-(1,1-dimethylheptyl)phenyl)-4-(3-hydroxypropyl)cyclohexanol affects prostaglandin metabolic process] which affects the abundance of Dinoprost, in Cerebral Cortex (PMID 30542263)
- [3-(2-hydroxy-4-(1,1-dimethylheptyl)phenyl)-4-(3-hydroxypropyl)cyclohexanol affects prostaglandin metabolic process] which affects the abundance of Dinoprost, in Hypothalamus (PMID 30542263)
- [3-(2-hydroxy-4-(1,1-dimethylheptyl)phenyl)-4-(3-hydroxypropyl)cyclohexanol affects prostaglandin metabolic process] which affects the abundance of Dinoprost, in Mesencephalon (PMID 30542263)
- [3-(2-hydroxy-4-(1,1-dimethylheptyl)phenyl)-4-(3-hydroxypropyl)cyclohexanol affects prostaglandin metabolic process] which results in decreased abundance of Dinoprost, in Cerebellum (PMID 30542263)
- [3-(2-hydroxy-4-(1,1-dimethylheptyl)phenyl)-4-(3-hydroxypropyl)cyclohexanol affects prostaglandin metabolic process] which results in decreased abundance of Dinoprost, in Thalamus (PMID 30542263)
- [3-(2-hydroxy-4-(1,1-dimethylheptyl)phenyl)-4-(3-hydroxypropyl)cyclohexanol affects prostaglandin metabolic process] which results in decreased abundance of Dinoprost, in Brain Stem (PMID 30542263)
- [3-(2-hydroxy-4-(1,1-dimethylheptyl)phenyl)-4-(3-hydroxypropyl)cyclohexanol affects prostaglandin metabolic process] which results in increased abundance of Dinoprost, in Corpus Striatum (PMID 30542263)
- [3-(2-hydroxy-4-(1,1-dimethylheptyl)phenyl)-4-(3-hydroxypropyl)cyclohexanol affects prostaglandin metabolic process] which results in increased abundance of Dinoprost, in Hippocampus (PMID 30542263)
- CNR1 protein affects the reaction [[lipopolysaccharide, E coli O55-B5 affects prostaglandin metabolic process] which results in increased abundance of Dinoprost], in Uterus (PMID 27470501)
- [Diethylhexyl Phthalate affects prostaglandin metabolic process] which results in increased abundance of Dinoprost, in Plasma (PMID 25888850)
- [Genistein affects prostaglandin metabolic process] which results in increased abundance of Dinoprost, in Spermatogonia, Cell Line, Transformed (PMID 34942354)
- [Heroin affects prostaglandin metabolic process] which results in increased abundance of Dinoprost, in Liver (PMID 36502556)
- [lipopolysaccharide, E coli O55-B5 affects prostaglandin metabolic process] which results in increased abundance of Dinoprost, in Uterus (PMID 27470501)
- [lipopolysaccharide, E coli O55-B5 affects prostaglandin metabolic process] which results in increased abundance of Dinoprost, in Ovary (PMID 27470501)
- [[mono-(2-ethylhexyl)phthalate co-treated with Genistein] affects prostaglandin metabolic process] which results in increased abundance of Dinoprost, in Spermatogonia, Cell Line, Transformed (PMID 34942354)
- [sodium arsenite affects prostaglandin metabolic process] which results in decreased abundance of Dinoprost, in Brain (PMID 25065748)
- [Dietary Fats results in increased prostaglandin production involved in inflammatory response] which results in increased abundance of Dinoprost, in Liver, Capillaries, Endothelial Cells, Cells, Cultured (PMID 30809151)
- [Genistein affects prostaglandin secretion] which results in increased secretion of Dinoprost, in Spermatogonia, Cell Line, Transformed (PMID 34942354)
- [[mono-(2-ethylhexyl)phthalate co-treated with Genistein] affects prostaglandin secretion] which results in increased secretion of Dinoprost, in Spermatogonia, Cell Line, Transformed (PMID 34942354)
